HLo 7
Mus musculus, Comparative Toxicogenomics Database, MeSH C058577

Interactions in context:
- HLo 7 inhibits the reaction [Paraoxon results in decreased activity of ACHE protein] (PMID 20385200)
